Targeting epithelial-mesenchymal transition signaling pathways with Dietary Phytocompounds and repurposed drug combinations for overcoming drug resistance in various cancers
Targeting epithelial-mesenchymal transition signaling pathways with Dietary Phytocompounds and repurposed drug combinations for overcoming drug resistance in various cancers. A.N.K.V. Sravani, et al. Heliyon. 2025 Feb 15;11(3). PMC11830326, F3

Mechanism of EMT progression in Wnt and Notch signaling pathway

Candidate Homo sapiens genes, from OCR of the figure and alias matching: CTNNB1, JAG2, FN1, LEF1, GATA3
